MMP9 (Homo sapiens): relations recorded in Comparative Toxicogenomics Database (part 1 of 2)
This database curates links between chemicals and genes. Its gene-to-gene pairs are inferred by rule, often only because both genes are linked to the same chemical, so the cited papers may not show a direct effect.

MMP9 catalyses a step that precedes the step catalysed by SCARB1 [PMID 17533223, 21291703, 26637202].
MMP9 changes the state of APOA1 [PMID 26637202]; BCL2L11 [PMID 24956101]; BID [PMID 20972769, 26637202]; HPGD [PMID 19501039]; MCL1 [PMID 24956101]; NCOA3 [PMID 16456540].
MMP9 controls expression of ATG5 [PMID 19748465]; BAX [PMID 24956101]; BCL2L1 [PMID 24956101]; BCL2L11 [PMID 24956101]; BECN1 [PMID 19748465]; CDH1 [PMID 29805589]; ICAM1 [PMID 26637202]; MCL1 [PMID 24956101]; MMP2 [PMID 27807932]; MUC5AC [PMID 15531749]; VCAM1 [PMID 26637202]; VIM [PMID 29805589].
MMP9 has its expression controlled by AKT1 [PMID 25094029, 26509796, 26514923, 27087131]; AOC4P; APP; ARB2A [PMID 36706893]; ATG4A [PMID 29179951]; ATG5 [PMID 24145604]; BCL6 [PMID 23737761]; BECN1 [PMID 24145604]; BRAF; BSG [PMID 21956400]; CAMP [PMID 19748465]; CAT [PMID 17309078]; CCL5; CCN2 [PMID 26129822]; CDKN2A [PMID 33932074]; CXCL12; CXCL8 [PMID 22015448]; DLL4 [PMID 30130526]; EGF; EGFR [PMID 26514923]; EP300 [PMID 27634460]; EPAS1 [PMID 30090327]; ESR1 [PMID 33631300]; ESRRG [PMID 27038254]; FGFR2 [PMID 31207222].
MMP9 has its expression controlled by GH1 [PMID 23851143]; GPR173 [PMID 32017913]; HGF [PMID 34861243]; HMGA2 [PMID 28830677]; HMOX1 [PMID 23288142, 27829220]; HSPA5; IFNA2 [PMID 12738744]; IKBKB [PMID 26514923]; IL1A; IL1B; IL33; IL6; ITGB1 [PMID 32818624]; JUN [PMID 16554298, 19371443, 20392257, 27829220]; KISS1 [PMID 32043704]; KLF5 [PMID 30639269]; LDHA [PMID 27566995]; LINC00673 [PMID 31778776]; MAP2K1 [PMID 26514923, 27087131, 27634460]; MAPK11 [PMID 27807932]; MAPK14 [PMID 27807932]; MIR143 [PMID 26721309]; MIR145 [PMID 30639269]; MIR184 [PMID 35690295]; MIR191 [PMID 30090327].
MMP9 has its expression controlled by MIR222 [PMID 34862716]; MIR374A [PMID 31207222]; MIR491 [PMID 24680928]; MUC1 [PMID 30041514]; MYD88 [PMID 25200491]; NEAT1 [PMID 30291867]; NRG1; PARP1 [PMID 28478229, 33771647]; PDE4D [PMID 37020384]; PDGFB; PKM [PMID 36336208]; PPARD [PMID 23737761]; PPARG [PMID 28416457]; PPIA [PMID 21956400]; PRDX4 [PMID 20446767]; RB1 [PMID 34862716]; RHOA [PMID 19896475]; SIRT1 [PMID 21238464, 24145604, 26959057]; SMIM20 [PMID 32017913]; SNAI1 [PMID 20348013]; SNAI2 [PMID 33522089]; SNHG3 [PMID 33522089]; SRC [PMID 27087131]; SREBF2 [PMID 30394316]; TGFB1 [PMID 30165855, 32818624, 35366062].
MMP9 has its expression controlled by TIMP1 [PMID 19501039]; TLR2 [PMID 25200491]; TLR4; TNF [PMID 30096344, 36142876]; TNFSF10 [PMID 18226269]; TNFSF11; TRPV1 [PMID 21310942]; VEGFA; WT1 [PMID 30090327].
MMP9 has its state changed by ABCB1 [PMID 15112361, 15135307, 22595400]; ABCC1 [PMID 12018890, 12485947, 12504668, 15147517, 15498506, 15561710 and 7 more]; ABCC2 [PMID 29681089, 29716632, 35247514]; ABCG2 [PMID 15147517, 17015178, 20049202, 20332504, 22626610, 33422613 and 1 more]; ACE [PMID 14738173, 19880272]; ADIPOQ [PMID 19081562, 20951759]; ADRA1A [PMID 20030735, 22314268]; ADRA1B [PMID 20030735, 22314268]; ADRA1D [PMID 20030735, 22314268]; ADRA2A [PMID 20030735, 22314268]; ADRA2B [PMID 20030735, 22314268]; ADRA2C [PMID 20030735, 22314268]; ADRB2 [PMID 17369603, 19880272]; AGL [PMID 24700805, 28478229]; AGT [PMID 18331727, 22314268]; AGTR1 [PMID 26599707, 29716632, 35247514]; AHR [PMID 8738555, 28478229]; AKR1C3 [PMID 15531749, 19010312, 20036328, 20951759, 21910479]; AKR7A2 [PMID 15147517, 15531749, 17015178, 21910479, 22001351]; AKT1 [PMID 16094411, 22314268]; ALB [PMID 11961005, 15531749]; ALOX5 [PMID 10698703, 15531749]; ANXA1 [PMID 19880272, 21777521]; AOC3 [PMID 15531749, 16081681]; APP [PMID 12192006, 15531749, 24276282, 29716632, 33971107, 35247514].
MMP9 has its state changed by AQP7 [PMID 11972053, 22011395]; AQP9 [PMID 11972053, 15336539, 15962302, 16968895, 19100828, 19341753 and 5 more]; AS3MT [PMID 22011395, 28537708]; ATP2B1 [PMID 16452157, 22314268]; ATP2B4 [PMID 16452157, 22314268]; ATP7A [PMID 15531749, 29058724]; ATP7B [PMID 15147517, 17015178, 24368744]; BDKRB1 [PMID 22314268]; BDKRB2 [PMID 15363968, 17571167, 18054572, 22314268]; BGN [PMID 15147517, 17015178, 35234341]; BICD1 [PMID 29716632, 31846791, 35247514]; BMI1 [PMID 15147517, 17015178, 21445297]; BMP15 [PMID 20951759, 22366471]; BMP2 [PMID 20951759, 23313114]; C5 [PMID 19284563, 19346296, 22314268]; CA1 [PMID 16606632, 17137715, 23720494]; CASR [PMID 17041782, 19781536, 21562303, 22314268]; CAT [PMID 7491977, 9825118, 10899936, 11297530, 11641398, 15531749 and 12 more]; CAV3 [PMID 21294223, 22314268]; CCL11 [PMID 10984371, 22314268]; CCL13 [PMID 10984371, 22314268]; CCL2 [PMID 10984371, 16771778, 22314268]; CCL5 [PMID 10984371, 22314268]; CCL7 [PMID 10984371, 22314268]; CCR10 [PMID 12055238, 22314268].
MMP9 has its state changed by CCR4 [PMID 12055238, 22314268]; CCR8 [PMID 12055238, 22314268]; CCR9 [PMID 12055238, 22314268]; CD28 [PMID 14607919, 22314268]; CDH13 [PMID 29716632, 30476760, 35247514]; CES1 [PMID 16185265, 21049984]; CES2 [PMID 11716702, 12171891, 15592324, 16185265, 16203781, 16271446 and 2 more]; CGA [PMID 19501113, 20378682, 20951759, 22451503]; CGB3 [PMID 8263139, 18191855, 19368227, 20130263, 20951759, 22429990 and 2 more]; CGB5 [PMID 8263139, 18191855, 19368227, 20130263, 20951759, 22429990 and 2 more]; CGB8 [PMID 8263139, 18191855, 19368227, 20130263, 20951759, 22429990 and 2 more]; CHRM1 [PMID 12456425, 22314268]; CHRNA7 [PMID 21051662, 21715663, 22314268]; CHRNB2 [PMID 21715663, 22314268]; COMT [PMID 15288375, 20951759]; CSF2 [PMID 15531749, 37871686]; CSF3 [PMID 15962302, 21078271, 22940758, 23253724]; CTSL [PMID 22011395, 23968587]; CXCL1; CXCL10 [PMID 22314268, 25833952]; CXCL12 [PMID 10984371, 11872090, 22314268]; CXCL2 [PMID 22314268, 25833952]; CXCL5 [PMID 22314268, 25833952]; CXCL8 [PMID 10984371, 11298490, 15147517, 15748943, 17015178, 22314268 and 1 more]; CXCL9 [PMID 12517959, 22314268, 25833952].
MMP9 has its state changed by CXCR1 [PMID 11298490, 12055238, 22314268]; CXCR2 [PMID 11298490, 22314268, 25833952]; CXCR3 [PMID 12055238, 12517959, 22314268, 25833952]; CXCR4 [PMID 12055238, 22314268]; CXCR5 [PMID 12055238, 22314268]; CYP19A1 [PMID 9435150, 16024248, 16030167, 16054388, 16569475, 20951759 and 4 more]; CYP1A1 [PMID 15147517, 15531749, 17015178, 20951759, 25061110, 29627601 and 5 more]; CYP1A2 [PMID 15147517, 15531749, 17015178, 25061110, 29681089, 29716632 and 2 more]; CYP2B6 [PMID 23249762, 29681089, 29716632, 32142752, 35247514]; CYP2C19 [PMID 9714305, 15147517, 15531749, 17015178, 18006877, 20951759 and 6 more]; CYP2C9 [PMID 15531749, 25061110]; CYP2D6 [PMID 15147517, 15531749, 15541258, 17015178, 17669387, 20424515 and 7 more]; CYP2E1 [PMID 10573527, 15051535, 15147517, 15531749, 17015178, 17669387 and 4 more]; CYP3A4 [PMID 15147517, 15531749, 17015178, 17669387, 18006877, 21402134 and 7 more]; CYP3A5 [PMID 15147517, 17015178, 17669387, 21402134, 26302866, 26807887]; CYP4A11 [PMID 15531749, 25061110]; CYSLTR1 [PMID 8014876, 9934474, 10391245, 10462554, 10509933, 11093801 and 6 more]; CYSLTR2 [PMID 11093801, 22314268]; DCXR [PMID 15531749, 28595002]; DEK [PMID 15147517, 17015178, 28478229, 28558019]; DHFR [PMID 21310277, 21349824]; DUSP1 [PMID 19880272, 21911040]; EDN1 [PMID 19429182, 22314268]; EGF [PMID 1502195, 11527950, 16606632, 17137715, 17805209, 19880272 and 1 more]; EPO [PMID 15147517, 17015178, 22013135].
MMP9 has its state changed by ESR1 [PMID 16061840, 20049202, 20951759, 22626610, 28478229, 31520823 and 2 more]; ESRRA [PMID 20351196, 20951759]; F2 [PMID 2125206, 22244921, 22314268]; F2RL1 [PMID 16793902, 17571167, 22314268]; F2RL3 [PMID 16702038, 22314268]; FADS1 [PMID 16185265]; FAM66C [PMID 28478229, 34418280]; FGF20 [PMID 12360478, 19880272]; FGF21 [PMID 15902306, 28478229]; FGF8 [PMID 20951759]; FGF9 [PMID 20951759, 22798350]; FLG [PMID 24380925, 30398665]; FOLR1 [PMID 19732866, 21349824]; FSHB [PMID 8263139, 17028438, 18535249, 19081562, 19501113, 20951759 and 12 more]; G3BP1 [PMID 28478229, 35945655]; GCLC [PMID 11673643, 12504668, 15147517, 16599007, 17015178, 17724089 and 8 more]; GCLM [PMID 12975258, 15147517, 17015178, 17724089, 32715377]; GDF9 [PMID 20951759, 22366471]; GEMIN4 [PMID 29716632, 35247514]; GPBAR1 [PMID 22314268, 23022524]; GPX1 [PMID 8824885, 15531749]; GRB14 [PMID 27281273, 29716632, 35247514]; GSK3B [PMID 15147517, 17015178, 25246272]; GSS [PMID 15147517, 17015178, 18487201]; GSTA1 [PMID 15147517, 16890185, 17015178].
MMP9 has its state changed by GSTM1 [PMID 15147517, 17015178, 21925487, 25420021]; GSTM2 [PMID 10905636, 19880272]; GSTM3 [PMID 10905636, 19880272]; GSTO1 [PMID 16930657, 22011395]; GSTP1 [PMID 22228263, 24117884, 29716632, 30477822, 35247514]; HCAR3 [PMID 19237584, 22314268]; HIF1A [PMID 19880272, 20042640]; HMOX1 [PMID 15147517, 15602829, 17015178, 19428335, 19880272, 22155307]; HNF1B [PMID 28478229, 32623698]; HPGD [PMID 19584167, 19880272]; HRH1 [PMID 2419744, 11238657, 19443731, 22314268, 32061592]; HRH4 [PMID 11181941, 17507084, 22314268]; HSD17B1 [PMID 16054388, 18855374, 20951759]; HSD17B12 [PMID 16166196, 17280614, 17641292, 20951759]; HSD17B2 [PMID 16054388, 20951759]; HSD17B4 [PMID 16054388, 20951759]; HSD17B7 [PMID 16054388, 20951759]; HSPA1B [PMID 16513158, 16606632, 17137715]; HTN3 [PMID 15531749, 18975018]; IAPP [PMID 15531749, 23793354]; IFNA1 [PMID 16005709, 16606632, 17137715]; IFNA13 [PMID 16005709, 16606632, 17137715]; IFNG [PMID 15531749, 16606632, 17137715, 19306086, 22314268, 23747339 and 2 more]; IGF1 [PMID 15531749, 17656051, 19081562, 20951759, 21239528, 21315524 and 6 more]; IGF2 [PMID 20951759, 24055520].
MMP9 has its state changed by IL10 [PMID 7582491, 12548226, 19880272]; IL13 [PMID 15531749, 24518246]; IL1A [PMID 1502195, 8218930, 9278552, 15167967, 16606632, 17137715 and 2 more]; IL1B [PMID 1502195, 1515551, 7582491, 9266823, 10802230, 11229466 and 34 more]; IL1F10 [PMID 29716632, 31846791, 35247514]; IL1RN [PMID 29716632, 31846791, 35247514]; IL6 [PMID 16513158, 16606632, 17137715, 20471814, 21333594, 25133672 and 3 more]; INS [PMID 3511099, 7956951, 8725009, 8895337, 9589670, 11162573 and 25 more]; ITPR1 [PMID 17241155, 22314268]; KCND2 [PMID 28478229, 34418280]; KCNN4 [PMID 14985237, 22314268]; KCNQ1 [PMID 27281273, 29716632, 35247514]; KDR [PMID 22314268]; KEAP1 [PMID 15147517, 17015178, 21972102]; KLF4 [PMID 15147517, 17015178, 21833590]; KNG1 [PMID 10535458, 15363968, 18054572, 22314268]; KRAS [PMID 25273566]; LEP [PMID 10965932, 16606632, 17137715]; LHB [PMID 8263139, 19394185, 20951759, 23433069]; LPL [PMID 20628023, 28478229]; MCOLN1 [PMID 16606632, 17137715, 20864526]; MIR149 [PMID 29716632, 34331613, 35247514]; MIR182 [PMID 16606632, 17137715, 22045813]; MIR183 [PMID 16606632, 17137715, 22045813]; MIR23B [PMID 28478229, 34418280].
MMP9 has its state changed by MIR96 [PMID 16606632, 17137715, 22045813]; MPO [PMID 1666626, 15147517, 15531749, 17015178, 17669387, 18006877 and 4 more]; MT1A [PMID 20049202, 22626610, 22995156, 33422613]; MT2A [PMID 20049202, 20303360, 21328412, 22626610, 33422613]; MTHFR [PMID 16621645, 16690736, 17115185, 21349824, 21869730]; MVK [PMID 15728660, 24073415]; MYC [PMID 12226097, 15147517, 17015178]; MYD88 [PMID 25200491]; NAMPT [PMID 20951759, 23315983]; NAT2 [PMID 28478229, 29681089, 29716632, 35247514]; NBDY [PMID 16606632, 17137715, 23720494]; NFE2L2 [PMID 11287661, 15147517, 17015178, 19608619, 20124447, 22546375 and 4 more]; NGB [PMID 16606632, 17137715, 19154338, 35065218]; NNMT [PMID 15147517, 17015178, 31909875]; NOS2 [PMID 19880272, 21147091]; NQO1 [PMID 9343371, 15044633, 15147517, 15531749, 17015178, 19608619 and 1 more]; NR0B2 [PMID 22062806, 28478229]; NR1I2 [PMID 24204015, 26616219, 28478229]; NUPR1 [PMID 16822955, 28478229]; OR1D2 [PMID 21454470, 22314268]; OTUB1 [PMID 15147517, 17015178, 35234341]; P2RX3 [PMID 12694404, 22314268]; P2RX7 [PMID 22314268]; P2RY1 [PMID 12694404, 22314268]; P2RY2 [PMID 22314268].
MMP9 has its state changed by P2RY4 [PMID 12694404, 22314268]; PAFAH1B1 [PMID 15001556, 22314268]; PARK7 [PMID 15147517, 17015178, 18331584]; PARP1 [PMID 28478229]; PDGFA [PMID 19201774, 19880272]; PDGFB [PMID 19576918, 22314268]; PDGFRB [PMID 15147517, 17015178, 29857117]; PKD1 [PMID 15001556, 22314268]; PKD2 [PMID 15001556, 22314268]; PKM [PMID 22574221, 28478229]; PLA2G1B [PMID 15528384, 22314268]; PLA2G5 [PMID 9495842, 16185265]; PLD1 [PMID 17640750, 19880272]; PLD2 [PMID 17640750, 19880272]; PNP [PMID 12928150, 19248796, 22011395]; PON1 [PMID 15147517, 17015178, 20079818]; PON2 [PMID 16141008, 16185677, 22314268, 28478229]; PON3 [PMID 15147517, 17015178, 20079818]; POR [PMID 15531749, 20561902, 21215309, 25061110, 27558805, 29058724]; PPARA [PMID 20404010, 21075133, 28478229]; PPARG [PMID 28478229, 32623698]; PPCDC [PMID 16606632, 17137715, 23720494]; PRDX1 [PMID 15531749]; PRKAA2 [PMID 29716632, 29753072, 35247514]; PRKCD [PMID 15531749, 25523949].
MMP9 has its state changed by PRKCE [PMID 16793902, 22314268]; PRKD1 [PMID 15471852, 22314268]; PRL [PMID 2943108, 12650681, 20951759]; PRNP [PMID 15531749, 17112476]; PSEN1 [PMID 16606632, 17137715, 21239495, 29716632, 33971107, 35247514]; PTGDR2 [PMID 16256979, 22314268]; PTGES [PMID 17369862, 19428335, 19880272, 20042640]; PTGES2 [PMID 19880272]; PTGIR [PMID 22314268]; PTGS1 [PMID 10231640, 10718109, 14508638, 16894348, 17084486, 19751497 and 1 more]; PTGS2 [PMID 7575673, 8621535, 8662662, 9266823, 9705326, 10231640 and 55 more]; PTH [PMID 16094769, 22314268]; PTMA [PMID 15147517, 17015178, 19442654]; PTPRD [PMID 27281273, 29716632, 35247514]; RBP4 [PMID 28478229, 31228551]; RETN [PMID 14671216, 28478229]; RFK [PMID 15147517, 17015178, 21308351]; RNASEL [PMID 24651439, 28478229]; RYR1 [PMID 16372898, 18719443, 19191329, 22314268]; SCT [PMID 1220513, 22314268]; SGK2 [PMID 24204015, 28478229]; SIRT1 [PMID 19880272, 20844277, 23257246, 28478229]; SIRT6 [PMID 15531749, 36356655]; SLC11A2 [PMID 12388109, 16606632, 17137715, 19306086, 20049202, 22562489 and 3 more]; SLC19A1 [PMID 16750224, 16900951, 17325736, 21349824].
MMP9 has its state changed by SLC22A1 [PMID 15135307, 22595400, 24947867]; SLC22A11 [PMID 20639259, 21075133]; SLC22A12 [PMID 20639259, 21075133]; SLC22A8 [PMID 20188714, 21244849]; SLC2A1 [PMID 15962302, 17064664, 21078271, 21265952, 23253724, 23615963 and 1 more]; SLC30A1 [PMID 16606632, 17137715, 18615482]; SLC30A2 [PMID 16606632, 17065149, 17126599, 17137715, 17349999, 19494234 and 1 more]; SLC30A3 [PMID 16606632, 17137715, 17349999]; SLC30A5 [PMID 16606632, 17137715, 17234632]; SLC30A8 [PMID 16606632, 16984975, 17137715]; SLC39A1 [PMID 11301334, 12888280, 14525987, 15322118, 16606632, 17126599 and 2 more]; SLC39A14 [PMID 20049202, 22626610, 28904291, 33422613]; SLC39A2 [PMID 15147517, 17015178, 18385089]; SLC39A4 [PMID 12801924, 14709598, 15322118, 16606632, 17126599, 17137715 and 1 more]; SLC39A6 [PMID 12839489, 16606632, 17126599, 17137715, 18272141]; SLC39A8 [PMID 16606632, 17137715, 18390834, 18556457, 20049202, 22345571 and 6 more]; SLC45A4 [PMID 15531749, 29058724]; SLC47A1 [PMID 20049202, 22626610, 27871888, 33422613]; SLC47A2 [PMID 20049202, 22626610, 27871888, 33422613]; SLC5A1 [PMID 23927891, 28478229]; SLC6A3 [PMID 11027249, 21425912]; SLC7A11 [PMID 15147517, 17015178, 35234341]; SLCO1A2 [PMID 15135307, 22595400, 24947867]; SLCO1B1 [PMID 15135307, 15147517, 15728660, 16479312, 17015178, 20176623 and 10 more]; SLCO1B3 [PMID 15135307, 15728660, 20176623, 22595400, 23121773, 24947867 and 5 more].
MMP9 has its state changed by SLCO2A1 [PMID 15135307, 22595400, 24947867]; SLCO2B1 [PMID 15135307, 15728660, 20176623, 22595400, 23121773, 24947867 and 2 more]; SLCO5A1 [PMID 15135307, 22595400, 24947867]; SMOX [PMID 15531749, 18006877, 23707493, 28947239]; SNCA [PMID 15147517, 15531749, 17015178, 27026137, 27424009]; SOD1 [PMID 8824885, 15531749]; SOD2 [PMID 10464329, 11297530, 12538496, 14514642, 15130278, 15147517 and 13 more]; SP1 [PMID 18556457, 27510461, 28527916]; SPHK1 [PMID 22314268]; STIM1 [PMID 18439569, 22314268]; SULT1E1 [PMID 20951759]; TAB2 [PMID 29716632, 35247514]; TGFA [PMID 9263032, 11527950, 22314268]; TGFB1 [PMID 11260395, 14732287, 15147517, 15703175, 17015178, 18635743 and 3 more]; TLR2 [PMID 25200491]; TNF [PMID 1515551, 1993070, 7532385, 7534305, 7956951, 9374527 and 38 more]; TNFSF11; TP53 [PMID 12967322, 15147517, 17015178]; TRPA1 [PMID 17314320, 17684094, 19507004, 22314268]; TRPC1 [PMID 22314268, 24953315]; TRPC6 [PMID 11535132, 14551041, 21562303, 22314268]; TRPM2 [PMID 22036725, 22314268]; TRPM7 [PMID 16606632, 17137715, 19515901, 20049202, 22314268, 22626610 and 3 more]; TRPV1 [PMID 11606325, 16597917, 17332266, 17508023, 19602228, 22314268 and 3 more]; TRPV2 [PMID 22314268].
MMP9 has its state changed by TRPV4 [PMID 18355916, 22314268]; TRPV5 [PMID 16606632, 17137715, 20049202, 22314268, 22626610, 23747339 and 2 more]; TRPV6 [PMID 16606632, 17137715, 17292493, 19996302, 20049202, 21146870 and 5 more]; TYR [PMID 15147517, 17015178, 20685355]; UBE2E2 [PMID 27281273, 29716632, 35247514]; VEGFA [PMID 14551041, 15531749, 19880272, 21681689, 22314268, 30524369 and 1 more]; VPS26A [PMID 27281273, 29716632, 35247514]; XPC [PMID 26655675, 29716632, 35247514]; YWHAZ [PMID 28478229, 35945655].
MMP9 is affected by (+)-Pimaric acid [PMID 22705379]; (+)-Tetrandrine [PMID 30549224]; (-)-epigallocatechin 3-gallate [PMID 16463383, 31252129, 35218280]; (24S)-24-hydroxycholesterol [PMID 24802026]; (R)-noradrenaline [PMID 16864425, 24929186]; (R,R,R)-alpha-tocopherol [PMID 12684028, 14645110]; (S)-colchicine [PMID 33684465]; (S)-naringenin [PMID 25866363, 30153467, 30431227]; 1'-acetoxychavicol acetate [PMID 15905586]; 1,1,1-Trichloro-2-(o-chlorophenyl)-2-(p-chlorophenyl)ethane [PMID 26225806]; 1,2,3-Trichloropropane [PMID 22952646]; 1,3-benzothiazole-2-thiol [PMID 22952646]; 1-hydroxy-1-norresistomycin [PMID 29596799]; 1-naphthyl isothiocyanate [PMID 27344345]; 17beta-estradiol [PMID 12948864, 15955695, 17404688, 19279558, 19416213, 19956873 and 14 more]; 18alpha-glycyrrhetinic acid [PMID 24613819]; 2,2',4,4'-Tetrabromodiphenyl ether [PMID 25614096, 32142752]; 2,2'-bipyridine [PMID 18674879]; 2,2,2-trichloroethanol [PMID 21741468]; 2,3,7,8-tetrachlorodibenzodioxine [PMID 12377990, 15922868, 15982688, 16704738, 17003102, 17586704 and 11 more]; 2-(2-amino-3-methoxyphenyl)chromen-4-one [PMID 11981761, 12745093, 15504454, 15657063, 15728660, 15831558 and 20 more]; 2-(3-hydroxyoctyl)-5-oxo-1-pyrrolidineheptanoic acid [PMID 25094029]; 2-Amino-5-nitrophenol [PMID 22952646]; 2-Hydroxy-6-(8,11,14-pentadecatrienyl)benzoic acid [PMID 18349320]; 2-deoxy-D-glucose [PMID 27931795, 34481905].